# PD-L1 expression and PD-1 checkpoint pathway in cancer - Homo sapiens (human)
KEGG pathway hsa05235
Organism: Homo sapiens (human) (Eukaryotes > Animals > Mammals > Primates)
Class: Human Diseases > Cancer: overview

Programmed cell death 1 (PD1) and its ligand (PDL1) are key regulatory physiological immune checkpoints that maintain self-tolerance in the organism by regulating the degree of activation of T and B  cells amongst other immune cell types. In solid tumors, the PD-1/PD-L1 inhibitory pathway can be (mis-)used to silence the immune system by increasing the expression of PD-L1 on the tumor cell surface. Up-regulation of PD-L1 is caused by activation of pro-survival pathways MAPK and PI3K/Akt as well as transcriptional factors HIF-1, STAT3 and NF-kappa B. The MAPK and PI3K signalling pathways are activated by gene mutations and growth factors. PD-L1 on tumor cells may then engage the PD-1 receptors resulting in suppression of T-cell mediated immune response. Therapeutic antibodies blocking the PD-1/PD-L1 pathway by targeting PD-L1 or PD-1 are highly effective in rescuing T cell anti-tumor effector functions.

Interactions and regulation
HIF1A induces expression of CD274.
EGF activates EGFR.
EGFR activates HRAS/KRAS/NRAS and PIK3CA group (PIK3CA, PIK3CB, PIK3CD, PIK3R1, PIK3R2, PIK3R3).
PIK3CA group activates Phosphatidylinositol-3,4,5-trisphosphate.
Phosphatidylinositol-3,4,5-trisphosphate activates AKT3/AKT1/AKT2.
AKT3/AKT1/AKT2 activates CHUK/IKBKB/IKBKG by phosphorylation.
AKT3/AKT1/AKT2 indirectly activates MTOR.
MTOR activates RPS6KB1/RPS6KB2 by phosphorylation.
CHUK/IKBKB/IKBKG phosphorylates NFKBIA/NFKBIB/NFKBIE.
NFKBIA/NFKBIB/NFKBIE dissociates from NFKB1/RELA.
NFKB1/RELA induces expression of CD274.
HRAS/KRAS/NRAS activates RAF1.
RAF1 activates MAP2K1/MAP2K2 by phosphorylation.
MAP2K1/MAP2K2 activates MAPK1/MAPK3 by phosphorylation.
MAPK1/MAPK3 activates FOS/JUN.
FOS/JUN induces expression of CD274.
ALK/EML4 activates HRAS/KRAS/NRAS and PIK3CA group.
PTEN has lost its interaction with Phosphatidylinositol-3,4,5-trisphosphate.
IFNG activates IFNGR1/IFNGR2.
IFNGR1/IFNGR2 activates HRAS/KRAS/NRAS, PIK3CA group and JAK1/JAK2.
JAK1/JAK2 activates STAT1/STAT3 by phosphorylation.
STAT1/STAT3 induces expression of CD274.
TLR9/TLR2/TLR4 activates the complex of MYD88 + TIRAP and the complex of TICAM1 + TICAM2.
The complex of MYD88 + TIRAP indirectly activates TRAF6.
TRAF6 indirectly activates MAP2K1/MAP2K2.
MAPK1/MAPK3 activates NFATC1/NFATC2/NFATC3.
NFATC1/NFATC2/NFATC3 induces expression of CD274.
The complex of TICAM1 + TICAM2 indirectly activates CHUK/IKBKB/IKBKG.
NFKB1/RELA dissociates from NFKBIA/NFKBIB/NFKBIE.
CD274 activates PDCD1.
PDCD1 binds PTPN6/PTPN11.
PTPN6/PTPN11 indirectly induces expression of BATF/BATF2/BATF3.
PTPN6/PTPN11 indirectly inhibits CSNK2A1 group (CSNK2A1, CSNK2A2, CSNK2B, CSNK2A3).
PTPN6/PTPN11 inhibits PRKCQ.
PTPN6/PTPN11 inhibits PIK3CA group, ZAP70 and MAPK1/MAPK3 by dephosphorylation.
CSNK2A1 group inhibits PTEN.
PTEN inhibits Phosphatidylinositol-3,4,5-trisphosphate by dephosphorylation.
ZAP70 activates LAT by phosphorylation.
LAT binds PLCG1.
PLCG1 activates D-myo-Inositol 1,4,5-trisphosphate and Diacylglycerol.
D-myo-Inositol 1,4,5-trisphosphate indirectly activates Calcium cation.
Calcium cation activates PPP3CA group (PPP3CA, PPP3CB, PPP3CC, PPP3R1, PPP3R2) and RASGRP1.
PPP3CA group activates NFATC1/NFATC2/NFATC3 by dephosphorylation.
RASGRP1 activates HRAS/KRAS/NRAS.
MAPK1/MAPK3 activates FOS/JUN by phosphorylation.
Diacylglycerol activates RASGRP1.
AKT3/AKT1/AKT2 activates JUN.
JUN activates FOS/JUN.
PRKCQ activates NFKB1/RELA.
CD4 binds LCK.
LCK activates ZAP70 by phosphorylation.
CD247 indirectly activates PIK3CA group.
CD247 activates MAP3K3.
MAP3K3 activates MAP2K3 and MAP2K6 by phosphorylation.
MAP2K6 activates MAPK14 group (MAPK14, MAPK11, MAPK13, MAPK12) by phosphorylation.
MAP2K3 activates MAPK14 group by phosphorylation.
CD28 activates PIK3CA group and PRKCQ.

Genes
AKT3 (10000): AKT serine/threonine kinase 3 [K04456; EC 2.7.11.1]
RASGRP1 (10125): RAS guanyl releasing protein 1 [K04350]
BATF (10538): basic leucine zipper ATF-like transcription factor [K09034]
P3R3URF-PIK3R3 (110117499): P3R3URF-PIK3R3 readthrough [K02649]
TIRAP (114609): TIR domain containing adaptor protein [K05403]
CHUK (1147): component of inhibitor of nuclear factor kappa B kinase complex [K04467; EC 2.7.11.10]
BATF2 (116071): basic leucine zipper ATF-like transcription factor 2 [K09034]
MAPK14 (1432): mitogen-activated protein kinase 14 [K04441; EC 2.7.11.24]
CSNK2A1 (1457): casein kinase 2 alpha 1 [K03097; EC 2.7.11.1]
CSNK2A2 (1459): casein kinase 2 alpha 2 [K03097; EC 2.7.11.1]
CSNK2B (1460): casein kinase 2 beta [K03115]
TICAM1 (148022): TIR domain containing adaptor molecule 1 [K05842]
EGF (1950): epidermal growth factor [K04357]
EGFR (1956): epidermal growth factor receptor [K04361; EC 2.7.10.1]
AKT1 (207): AKT serine/threonine kinase 1 [K04456; EC 2.7.11.1]
AKT2 (208): AKT serine/threonine kinase 2 [K04456; EC 2.7.11.1]
FOS (2353): Fos proto-oncogene, AP-1 transcription factor subunit [K04379]
ALK (238): ALK receptor tyrosine kinase [K05119; EC 2.7.10.1]
MTOR (2475): mechanistic target of rapamycin kinase [K07203; EC 2.7.11.1]
LAT (27040): linker for activation of T cells [K07362]
EML4 (27436): EMAP like 4 [K15420]
CSNK2A3 (283106): casein kinase 2 alpha 3 [K03097; EC 2.7.11.1]
CD274 (29126): CD274 molecule [K06745]
HIF1A (3091): hypoxia inducible factor 1 subunit alpha [K08268]
HRAS (3265): HRas proto-oncogene, GTPase [K02833]
IFNG (3458): interferon gamma [K04687]
IFNGR1 (3459): interferon gamma receptor 1 [K05132]
IFNGR2 (3460): interferon gamma receptor 2 [K05133]
TICAM2 (353376): TIR domain containing adaptor molecule 2 [K05409]
IKBKB (3551): inhibitor of nuclear factor kappa B kinase subunit beta [K07209; EC 2.7.11.10]
JAK1 (3716): Janus kinase 1 [K11217; EC 2.7.10.2]
JAK2 (3717): Janus kinase 2 [K04447; EC 2.7.10.2]
JUN (3725): Jun proto-oncogene, AP-1 transcription factor subunit [K04448]
KRAS (3845): KRAS proto-oncogene, GTPase [K07827]
LCK (3932): LCK proto-oncogene, Src family tyrosine kinase [K05856; EC 2.7.10.2]
MAP3K3 (4215): mitogen-activated protein kinase kinase kinase 3 [K04421; EC 2.7.11.25]
MYD88 (4615): MYD88 innate immune signal transduction adaptor [K04729]
NFATC1 (4772): nuclear factor of activated T cells 1 [K04446]
NFATC2 (4773): nuclear factor of activated T cells 2 [K04446, K17332]
NFATC3 (4775): nuclear factor of activated T cells 3 [K04446, K17333]
NFKB1 (4790): nuclear factor kappa B subunit 1 [K02580]
NFKBIA (4792): NFKB inhibitor alpha [K04734]
NFKBIB (4793): NFKB inhibitor beta [K02581]
NFKBIE (4794): NFKB inhibitor epsilon [K05872]
NRAS (4893): NRAS proto-oncogene, GTPase [K07828]
PDCD1 (5133): programmed cell death 1 [K06744]
PIK3CA (5290): phosphatidylinositol-4,5-bisphosphate 3-kinase catalytic subunit alpha [K00922; EC 2.7.1.153]
PIK3CB (5291): phosphatidylinositol-4,5-bisphosphate 3-kinase catalytic subunit beta [K00922; EC 2.7.1.153]
PIK3CD (5293): phosphatidylinositol-4,5-bisphosphate 3-kinase catalytic subunit delta [K00922; EC 2.7.1.153]
PIK3R1 (5295): phosphoinositide-3-kinase regulatory subunit 1 [K02649]
PIK3R2 (5296): phosphoinositide-3-kinase regulatory subunit 2 [K02649]
PLCG1 (5335): phospholipase C gamma 1 [K01116; EC 3.1.4.11]
TLR9 (54106): toll like receptor 9 [K10161]
PPP3CA (5530): protein phosphatase 3 catalytic subunit alpha [K04348; EC 3.1.3.16]
PPP3CB (5532): protein phosphatase 3 catalytic subunit beta [K04348; EC 3.1.3.16]
PPP3CC (5533): protein phosphatase 3 catalytic subunit gamma [K04348; EC 3.1.3.16]
PPP3R1 (5534): protein phosphatase 3 regulatory subunit B, alpha [K06268]
PPP3R2 (5535): protein phosphatase 3 regulatory subunit B, beta [K06268]
BATF3 (55509): basic leucine zipper ATF-like transcription factor 3 [K09034]
PRKCQ (5588): protein kinase C theta [K18052; EC 2.7.11.13]
MAPK1 (5594): mitogen-activated protein kinase 1 [K04371; EC 2.7.11.24]
MAPK3 (5595): mitogen-activated protein kinase 3 [K04371; EC 2.7.11.24]
MAPK11 (5600): mitogen-activated protein kinase 11 [K04441; EC 2.7.11.24]
MAPK13 (5603): mitogen-activated protein kinase 13 [K04441; EC 2.7.11.24]
MAP2K1 (5604): mitogen-activated protein kinase kinase 1 [K04368; EC 2.7.12.2]
MAP2K2 (5605): mitogen-activated protein kinase kinase 2 [K04369; EC 2.7.12.2]
MAP2K3 (5606): mitogen-activated protein kinase kinase 3 [K04432; EC 2.7.12.2]
MAP2K6 (5608): mitogen-activated protein kinase kinase 6 [K04433; EC 2.7.12.2]
PTEN (5728): phosphatase and tensin homolog [K01110; EC 3.1.3.16, 3.1.3.48, 3.1.3.67]
PTPN6 (5777): protein tyrosine phosphatase non-receptor type 6 [K05697; EC 3.1.3.48]
PTPN11 (5781): protein tyrosine phosphatase non-receptor type 11 [K07293; EC 3.1.3.48]
RAF1 (5894): Raf-1 proto-oncogene, serine/threonine kinase [K04366; EC 2.7.11.1]
RELA (5970): RELA proto-oncogene, NF-kB subunit [K04735]
RPS6KB1 (6198): ribosomal protein S6 kinase B1 [K04688; EC 2.7.11.1]
RPS6KB2 (6199): ribosomal protein S6 kinase B2 [K04688; EC 2.7.11.1]
MAPK12 (6300): mitogen-activated protein kinase 12 [K04441; EC 2.7.11.24]
STAT1 (6772): signal transducer and activator of transcription 1 [K11220]
STAT3 (6774): signal transducer and activator of transcription 3 [K04692]
TLR2 (7097): toll like receptor 2 [K10159]
TLR4 (7099): toll like receptor 4 [K10160]
TRAF6 (7189): TNF receptor associated factor 6 [K03175; EC 2.3.2.27]
ZAP70 (7535): zeta chain of T cell receptor associated protein kinase 70 [K07360; EC 2.7.10.2]
PIK3R3 (8503): phosphoinositide-3-kinase regulatory subunit 3 [K02649]
IKBKG (8517): inhibitor of nuclear factor kappa B kinase regulatory subunit gamma [K07210]
CD3D (915): CD3 delta subunit of T-cell receptor complex [K06450]
CD3E (916): CD3 epsilon subunit of T-cell receptor complex [K06451]
CD3G (917): CD3 gamma subunit of T-cell receptor complex [K06452]
CD247 (919): CD247 molecule [K06453]
CD4 (920): CD4 molecule [K06454]
CD28 (940): CD28 molecule [K06470]

Compounds on the reference map, across all species
Calcium cation; Diacylglycerol; D-myo-Inositol 1,4,5-trisphosphate; Phosphatidylinositol-3,4,5-trisphosphate

Drugs
Nivolumab (USAN/INN); Pidilizumab (USAN/INN); Pembrolizumab (USAN); Atezolizumab (USAN/INN); Durvalumab (USAN/INN); Avelumab (USAN/INN); Cemiplimab (USAN); Ensartinib hydrochloride (USAN); Dostarlimab (USAN); Tislelizumab (USAN/INN); Cetrelimab (USAN/INN); Lodapolimab (USAN); Spartalizumab (USAN/INN); Balstilimab (USAN/INN); Retifanlimab (USAN); Bintrafusp alfa (USAN/INN); Cosibelimab (USAN/INN); Pacmilimab (USAN/INN); Zimberelimab (USAN); Sintilimab (USAN/INN); Pimivalimab (USAN); Cadonilimab (USAN/INN); Izuralimab (USAN); Penpulimab (USAN); Toripalimab (USAN/INN); Zeluvalimab (USAN/INN); Socazolimab (USAN); Volrustomig (USAN); Danburstotug (USAN); Marlotamig (USAN); Sugemalimab (INN); Serplulimab (USAN/INN); Rilvegostomig (USAN/INN); Ivonescimab (USAN/INN); Lifileucel (USAN/INN); Sasanlimab (USAN/INN); Tobemstomig (USAN/INN); Pembrolizumab and berahyaluronidase alfa

Related pathways
MAPK signaling pathway; Calcium signaling pathway; HIF-1 signaling pathway; PI3K-Akt signaling pathway; Cell adhesion molecules; Toll-like receptor signaling pathway; T cell receptor signaling pathway

References
Kythreotou A et al. PD-L1. J Clin Pathol 71:189-194 (2018) doi:10.1136/jclinpath-2017-204853
Zhou TC et al. A review of the PD-1/PD-L1 checkpoint in bladder cancer: From mediator of immune escape to target for treatment. Urol Oncol 35:14-20 (2017) doi:10.1016/j.urolonc.2016.10.004
Wang Y et al. Regulation of PD-L1: Emerging Routes for Targeting Tumor Immune Evasion. Front Pharmacol 9:536 (2018) doi:10.3389/fphar.2018.00536
Jiang X et al. Role of the tumor microenvironment in PD-L1/PD-1-mediated tumor immune escape. Mol Cancer 18:10 (2019) doi:10.1186/s12943-018-0928-4
Bardhan K et al. The PD1:PD-L1/2 Pathway from Discovery to Clinical Implementation. Front Immunol 7:550 (2016) doi:10.3389/fimmu.2016.00550
Shi Y. Regulatory mechanisms of PD-L1 expression in cancer cells. Cancer Immunol Immunother 67:1481-1489 (2018) doi:10.1007/s00262-018-2226-9
Zerdes I et al. Genetic, transcriptional and post-translational regulation of the programmed death protein ligand 1 in cancer: biology and clinical correlations. Oncogene 37:4639-4661 (2018) doi:10.1038/s41388-018-0303-3
Chen J et al. Regulation of PD-L1: a novel role of pro-survival signalling in cancer. Ann Oncol 27:409-16 (2016) doi:10.1093/annonc/mdv615
Glodde N and Holzel M. RAS and PD-L1: A Masters' Liaison in Cancer Immune Evasion. Immunity 47:1007-1009 (2017) doi:10.1016/j.immuni.2017.12.001
Ritprajak P and Azuma M. Intrinsic and extrinsic control of expression of the immunoregulatory molecule PD-L1 in epithelial cells and squamous cell carcinoma. Oral Oncol 51:221-8 (2015) doi:10.1016/j.oraloncology.2014.11.014
Nirschl CJ and Drake CG. Molecular pathways: coexpression of immune checkpoint molecules: signaling pathways and implications for cancer immunotherapy. Clin Cancer Res 19:4917-24 (2013) doi:10.1158/1078-0432.CCR-12-1972
Saeidi A et al. T-Cell Exhaustion in Chronic Infections: Reversing the State of Exhaustion and Reinvigorating Optimal Protective Immune Responses. Front Immunol 9:2569 (2018) doi:10.3389/fimmu.2018.02569
Sharpe AH and Pauken KE. The diverse functions of the PD1 inhibitory pathway. Nat Rev Immunol 18:153-167 (2018) doi:10.1038/nri.2017.108
Boussiotis VA. Molecular and Biochemical Aspects of the PD-1 Checkpoint Pathway. N Engl J Med 375:1767-1778 (2016) doi:10.1056/NEJMra1514296
Arasanz H et al. PD1 signal transduction pathways in T cells. Oncotarget 8:51936-51945 (2017) doi:10.18632/oncotarget.17232
Zuazo M et al. Molecular mechanisms of programmed cell death-1 dependent T cell suppression: relevance for immunotherapy. Ann Transl Med 5:385 (2017) doi:10.21037/atm.2017.06.11
Patsoukis N et al. PD-1 increases PTEN phosphatase activity while decreasing PTEN protein stability by inhibiting casein kinase 2. Mol Cell Biol 33:3091-8 (2013) doi:10.1128/MCB.00319-13
Chinai JM et al. New immunotherapies targeting the PD-1 pathway. Trends Pharmacol Sci 36:587-95 (2015) doi:10.1016/j.tips.2015.06.005
Ok CY and Young KH. Targeting the programmed death-1 pathway in lymphoid neoplasms. Cancer Treat Rev 54:99-109 (2017) doi:10.1016/j.ctrv.2017.01.009
